MNXR181701: aldehyde dehydrogenase [NAD(P)+]

Reaction: (5Z,8Z,11Z,14Z)-eicosatetraenoate (MNXM1107770) + NADPH (MNXM738702) = NADP(+) (MNXM5) + Palustradienal (MNXM7620) + H2O (WATER)
Not balanced or not checked.
EC numbers: 1.2.1.5 (aldehyde dehydrogenase [NAD(P)(+)])

The same reaction in each source database:
- ModelSEED rxn36383 (aldehyde dehydrogenase [NAD(P)+]; ALDEHYDE-DEHYDROGENASE-NADORNOP+-RXN.c.metaexp.ARACHIDONIC_ACID_CPD-8716_NADP_NADPH; ALDH; aldehyde:NAD(P)+ oxidoreductase): H2O + NADP + Palustradienal = NADPH + Arachidonate
